glucosinolate biosynthesis from phenylalanine (MetaCyc pathway; reactions matched in BKMS-react)

- aromatic aldoxime N-monooxygenase (EC 1.14.14.45) [Arabidopsis thaliana CYP83B1];  (EC SPONTANEOUS): 1-aci-Nitro-2-phenylethane + Glutathione <=> S-[(Z)-N-Hydroxy(phenyl)acetimidoyl]-L-glutathione + H2O
   note: natural substrates
   ids: MetaCyc RXN-11420; BRENDA BR52041
- glucosinolate gamma-glutamyl hydrolase (EC 3.4.19.16) [Arabidopsis thaliana GGP1, GGP2, GGP3]: (Z)-1-(glutathion-S-yl)-N-hydroxy-2-phenylethan-1-imine + H2O = (Z)-1-(L-cysteinyglycin-S-yl)-N-hydroxy-2-phenylethan-1-imine + L-glutamate
   note: natural substrates
   ids: MetaCyc RXN-11428; BRENDA BR52190
- aromatic desulfoglucosinolate sulfotransferase (EC 2.8.2.24) [Arabidopsis thaliana SOT16]; aliphatic desulfoglucosinolate sulfotransferase (EC 2.8.2.38) [Arabidopsis thaliana SOT17, SOT18]: 3'-phosphoadenylyl sulfate + desulfoglucotropeolin = adenosine 3',5'-bisphosphate + glucotropeolin
   note: natural substrates
   ids: KEGG R03214; MetaCyc RXN-4606; BRENDA BR47919,BS358758
- N-hydroxythioamide S-beta-glucosyltransferase (EC 2.4.1.195) [Arabidopsis thaliana UGT74B1]: UDP-alpha-D-glucose + (Z)-2-phenyl-1-thioacetohydroximate = UDP + desulfoglucotropeolin
   note: natural substrates
   ids: KEGG R03213; MetaCyc 2.4.1.195-RXN; SABIO-RK 3040; BRENDA BR48049
-  (EC 4.4.1); cysteine-S-conjugate beta-lyase (EC 4.4.1.13) [Homo sapiens KYAT1, KYAT3; Mus musculus Kyat1, Kyat3; Saccharomyces cerevisiae S288C IRC7, STR3; Escherichia coli K-12 malY, metC; Arabidopsis thaliana At3g57050; Bacillus subtilis subsp. subtilis str. 168 patB, metC]: S-(Phenylacetothiohydroximoyl)-L-cysteine + H2O <=> Phenylacetothiohydroximate + Pyruvate + Ammonia
   note: natural substrates
   ids: KEGG R08654; MetaCyc RXN-8054
- no enzyme assigned: (E)-phenylacetaldehyde oxime + dioxygen + reduced [NADPH-hemoprotein reductase] = 1-aci-nitro-2-phenylethane + oxidized [NADPH-hemoprotein reductase] + H2O
   note: natural substrates, generic, protein
   ids: MetaCyc RXN-11412
-  (EC SPONTANEOUS): L-phenylalanine + dioxygen + reduced [NADPH-hemoprotein reductase] = N-hydroxy-L-phenylalanine + oxidized [NADPH-hemoprotein reductase] + H2O + H+
   note: A heme-thiolate protein (P-450). This enzyme catalyses two successive N-hydroxylations of L-phenylalanine, the first committed steps in the biosynthesis of benzylglucosinolate. The product of the two hydroxylations, N,N-dihydroxy-L-phenylalanine, is extremely labile and dehydrates spontaneously.The dehydrated product is then subject to a decarboxylation that produces the oxime. It is still not known whether the decarboxylation is spontaneous or catalysed by the enzyme. The product, (E)-phenylacetaldoxime, undergoes a spontaneous isomerization to the (Z) form.; natural substrates, generic, protein
   ids: MetaCyc RXN-12066
-  (EC SPONTANEOUS): N-hydroxy-L-phenylalanine + dioxygen + reduced [NADPH-hemoprotein reductase] = N,N-dihydroxy-L-phenylalanine + oxidized [NADPH-hemoprotein reductase] + H2O
   note: A heme-thiolate protein (P-450). This enzyme catalyses two successive N-hydroxylations of L-phenylalanine, the first committed steps in the biosynthesis of benzylglucosinolate. The product of the two hydroxylations, N,N-dihydroxy-L-phenylalanine, is extremely labile and dehydrates spontaneously.The dehydrated product is then subject to a decarboxylation that produces the oxime. It is still not known whether the decarboxylation is spontaneous or catalysed by the enzyme. The product, (E)-phenylacetaldoxime, undergoes a spontaneous isomerization to the (Z) form.; natural substrates, generic, protein
   ids: MetaCyc RXN-12067
-  (EC 4.4.1.M2): (Z)-1-(L-cysteinyglycin-S-yl)-N-hydroxy-2-phenylethan-1-imine + H2O = (Z)-2-phenyl-1-thioacetohydroximate + L-seryl-glycine + H+
   note: hypothetical reaction involving a C-S lyase. Co-product was not defined.; natural substrates
   ids: MetaCyc RXN-11436
- cysteinylglycine-S-conjugate dipeptidase (EC 3.4.13.23) [Homo sapiens LAP3; Mus musculus Lap3]: (Z)-1-(L-cysteinyglycin-S-yl)-N-hydroxy-2-phenylethan-1-imine + H2O = (Z)-1-(L-cystein-S-yl)-N-hydroxy-2-phenylethan-1-imine + glycine
   note: natural substrates
   ids: MetaCyc RXN-19591
-  (EC SPONTANEOUS); phenylalanine N-monooxygenase (EC 1.14.14.40) [Arabidopsis thaliana CYP79A2]: N,N-dihydroxy-L-phenylalanine = (E)-phenylacetaldoxime + CO2 + H2O
   note: A heme-thiolate protein (P-450). This enzyme catalyses two successive N-hydroxylations of L-phenylalanine, the first committed steps in the biosynthesis of benzylglucosinolate. The product of the two hydroxylations, N,N-dihydroxy-L-phenylalanine, is extremely labile and dehydrates spontaneously.The dehydrated product is then subject to a decarboxylation that produces the oxime. It is still not known whether the decarboxylation is spontaneous or catalysed by the enzyme. The product, (E)-phenylacetaldoxime, undergoes a spontaneous isomerization to the (Z) form.  The overall reaction is  |FRAME: RXN-4602|  It can be described by the following sub-reactions:  |FRAME: RXN-12066|  |FRAME: RXN-12067|  |FRAME: RXN-12068| (spontaneous); natural substrates
   ids: MetaCyc RXN-12068; BRENDA BR49592
Gene names in square brackets are Swiss-Prot proteins with that EC number.